Spermidine biosynthesis in Escherichia coli O1:K1 / APEC

Class: Amine and polyamine biosynthesis

Sub-pathway: spermidine from putrescine
Step 1 of 1: Polyamine aminopropyltransferase, gene speE (Ecok1_01130), UniProt A1A7G7, EC 2.5.1.16
  S-adenosyl 3-(methylsulfanyl)propylamine + putrescine = S-methyl-5'-thioadenosine + spermidine + H(+) [RHEA:12721]
  Location: Cytoplasm
  Function: Catalyzes the irreversible transfer of a propylamine group from the amino donor S-adenosylmethioninamine (decarboxy-AdoMet) to putrescine (1,4-diaminobutane) to yield spermidine.
  Evidence for the pathway: by sequence model
